LPS lipid A biosynthesis in Aromatoleum aromaticum (strain DSM 19018 / LMG 30748 / EbN1) (Azoarcus sp. (strain EbN1))

Class: Bacterial outer membrane biogenesis

Member: Bifunctional protein GlmU, gene glmU (AZOSEA12380), UniProt Q5P5P9, EC 2.7.7.23, 2.3.1.157
  alpha-D-glucosamine 1-phosphate + acetyl-CoA = N-acetyl-alpha-D-glucosamine 1-phosphate + CoA + H(+) [RHEA:13725]
  N-acetyl-alpha-D-glucosamine 1-phosphate + UTP + H(+) = UDP-N-acetyl-alpha-D-glucosamine + diphosphate [RHEA:13509]
  Cofactors: Mg(2+)
  Location: Cytoplasm
  Evidence for the pathway: by sequence model
Member: Lipid-A-disaccharide synthase, gene lpxB (AZOSEA34270), UniProt Q5NZG2, EC 2.4.1.182
  a lipid X + a UDP-2-N,3-O-bis[(3R)-3-hydroxyacyl]-alpha-D-glucosamine = a lipid A disaccharide + UDP + H(+) [RHEA:67828]
  Function: Condensation of UDP-2,3-diacylglucosamine and 2,3-diacylglucosamine-1-phosphate to form lipid A disaccharide, a precursor of lipid A, a phosphorylated glycolipid that anchors the lipopolysaccharide to the outer membrane of the cell.
  Evidence for the pathway: by sequence model
Member: UDP-3-O-acylglucosamine N-acyltransferase, gene lpxD (AZOSEA34240), UniProt Q5NZG5, EC 2.3.1.191
  a UDP-3-O-[(3R)-3-hydroxyacyl]-alpha-D-glucosamine + a (3R)-hydroxyacyl-[ACP] = a UDP-2-N,3-O-bis[(3R)-3-hydroxyacyl]-alpha-D-glucosamine + holo-[ACP] + H(+) [RHEA:53836]
  Evidence for the pathway: by sequence model
